Organism: Homo sapiens
Source: CORUM
Purification: coimmunoprecipitation; mass spectrometry studies of complexes
Reference: PMID 16403413

Subunits (2):
- HSP90AA1 (heat shock protein 90 alpha family class A member 1): Heat shock protein HSP 90-alpha; 2 copies
- PTGES3 (prostaglandin E synthase 3): Prostaglandin E synthase 3

Complex: Hsp90-p23 complex
